triacetylfusarinine C/hydroxyferricrocin biosynthetic gene cluster (FunBGCs FBGC00374)

Organism: Aspergillus fumigatus Af293
Core enzymes: NRPS

Genes, in cluster order
- sidJ (AFUA_3G03390; XP_748659.1): esterase SidJ
- sidF (AFUA_3G03400; XP_748660.1): acyltransferase SidF
- sidH (AFUA_3G03410; XP_748661.1): enoyl-CoA hydratase SidH. EC 4.2.1.-
- sidD (AFUA_3G03420; XP_748662.1): nonribosomal peptide synthetase SidD
- sitT (AFUA_3G03430; XP_748663.1): ABC transporter SitT. EC 3.6.3.-
- AFUA_3G03440 (XP_748664.2): major facilitator superfamily transporter AFUA_3G03440

References: PMID 17845073, PMID 22106303, doi:10.1371/journal.ppat.0030128